Organism: Homo sapiens
Category: Metabolite Pathway / Metabolic

Reactions and transport:
1. Oxoglutaric acid + L-Leucine => Ketoleucine + L-Glutamic acid; catalysed by Branched-chain-amino-acid aminotransferase, cytosolic (BCAT1); EC 2.6.1.42; in Cytosol
2. 3-Hydroxyisovaleryl-CoA => Water + 3-Methylcrotonyl-CoA; catalysed by Enoyl-CoA hydratase, mitochondrial (ECHS1); EC 4.2.1.17; in Mitochondrion
3. Oxoglutaric acid + L-Valine => α-Ketoisovaleric acid + L-Glutamic acid; catalysed by Branched-chain-amino-acid aminotransferase, cytosolic (BCAT1); EC 2.6.1.42; in Cytosol
4. Oxoglutaric acid + L-Isoleucine => 3-Methyl-2-oxovaleric acid + L-Glutamic acid; catalysed by Branched-chain-amino-acid aminotransferase, cytosolic (BCAT1); EC 2.6.1.42; in Cytosol
5. Oxoglutaric acid + (S)-beta-Aminoisobutyric acid <=> L-Glutamic acid + (S)-Methylmalonic acid semialdehyde; catalysed by 4-aminobutyrate aminotransferase, mitochondrial (ABAT); in Mitochondrion
6. NAD + Water + (S)-Methylmalonic acid semialdehyde + Coenzyme A => Propionyl-CoA + Hydrogen carbonate + NADH; catalysed by Methylmalonate-semialdehyde dehydrogenase [acylating], mitochondrial (ALDH6A1); in Mitochondrion
7. Adenosine triphosphate + 3-Methylcrotonyl-CoA + Hydrogen carbonate => 3-Methylglutaconyl-CoA + Adenosine diphosphate; catalysed by Methylcrotonoyl-CoA carboxylase beta chain, mitochondrial (MCCC2), Methylcrotonoyl-CoA carboxylase subunit alpha, mitochondrial (MCCC1); EC 6.4.1.4; in Cytosol
8. Water + 3-Methylglutaconyl-CoA => 3-Hydroxy-3-methylglutaryl-CoA; catalysed by Methylglutaconyl-CoA hydratase, mitochondrial (AUH); EC 4.2.1.18; in Mitochondrion
9. 3-Hydroxy-3-methylglutaryl-CoA => Acetyl-CoA; catalysed by Hydroxymethylglutaryl-CoA lyase, mitochondrial (HMGCL); EC 4.1.3.4; in Mitochondrion
10. 2 Acetyl-CoA => Acetoacetyl-CoA + Coenzyme A; catalysed by Acetyl-CoA acetyltransferase, mitochondrial (ACAT1); EC 2.3.1.9; in Mitochondrion
11. Acetoacetyl-CoA + Water + Acetyl-CoA => Coenzyme A + 3-Hydroxy-3-methylglutaryl-CoA; catalysed by Hydroxymethylglutaryl-CoA synthase, mitochondrial (HMGCS2); EC 2.3.3.10; in Mitochondrion
12. 3-Hydroxy-3-methylglutaryl-CoA => Acetoacetic acid; catalysed by Hydroxymethylglutaryl-CoA lyase, mitochondrial (HMGCL); EC 4.1.3.4; in Mitochondrial Matrix
13. Adenosine triphosphate + Propionyl-CoA + Hydrogen carbonate => S-Methylmalonyl-CoA + Adenosine diphosphate + Phosphate; catalysed by Propionyl-CoA carboxylase beta chain, mitochondrial (PCCB), Propionyl-CoA carboxylase alpha chain, mitochondrial (PCCA); EC 6.4.1.3; in Mitochondrion
14. S-Methylmalonyl-CoA => R-Methylmalonyl-CoA; in Mitochondrion
15. R-Methylmalonyl-CoA => Succinyl-CoA; in Mitochondrion
16. Succinyl-CoA + Acetoacetic acid => Acetoacetyl-CoA + Succinic acid; catalysed by Succinyl-CoA:3-ketoacid coenzyme A transferase 1, mitochondrial (OXCT1); EC 2.8.3.5; in Mitochondrion
17. Water + (S)-Methylmalonic acid semialdehyde + Oxygen => Methylmalonic acid + Hydrogen peroxide; catalysed by Aldehyde oxidase (AOX1); in Mitochondrion
18. Methylmalonic acid => R-Methylmalonyl-CoA; in Mitochondrion
19. NAD + Water + (S)-Methylmalonic acid semialdehyde => Methylmalonic acid + NADH; catalysed by Aldehyde dehydrogenase, mitochondrial (ALDH2); EC 1.2.1.3; in Mitochondrion
20. 3-Methyl-2-oxovaleric acid + Thiamine pyrophosphate => Carbon dioxide + 2-Methyl-1-hydroxypropyl-ThPP; catalysed by 2-oxoisovalerate dehydrogenase (BCKDHB, BCKDHA); EC 1.2.4.4; in Mitochondrion
21. 2-Methyl-1-hydroxypropyl-ThPP => S-(2-Methylpropionyl)-dihydrolipoamide-E; in Mitochondrial Matrix
22. Coenzyme A + S-(2-Methylpropionyl)-dihydrolipoamide-E => Isobutyryl-CoA + Dihydrolipoamide; catalysed by Lipoamide acyltransferase component of branched-chain alpha-keto acid dehydrogenase complex, mitochondrial (DBT); EC 2.3.1.168; in Mitochondrion
23. Isobutyryl-CoA + electron-transfer flavoprotein => Reduced electron-transfer flavoprotein + Methacrylyl-CoA; catalysed by Short/branched chain specific acyl-CoA dehydrogenase, mitochondrial (ACADSB), Short-chain specific acyl-CoA dehydrogenase, mitochondrial (ACADS), Isobutyryl-CoA dehydrogenase, mitochondrial (ACAD8); EC 1.3.8.1; in Mitochondrion
24. Water + Methacrylyl-CoA => (S)-3-Hydroxyisobutyryl-CoA; catalysed by Enoyl-CoA hydratase, mitochondrial (ECHS1); EC 4.2.1.17; in Mitochondrion
25. Water + (S)-3-Hydroxyisobutyryl-CoA => Coenzyme A + (S)-3-Hydroxyisobutyric acid; catalysed by 3-hydroxyisobutyryl-CoA hydrolase, mitochondrial (HIBCH); EC 3.1.2.4; in Mitochondrion
26. NAD + (S)-3-Hydroxyisobutyric acid => (S)-Methylmalonic acid semialdehyde + Hydrogen Ion + NADH; catalysed by Enoyl-CoA hydratase, mitochondrial (ECHS1), 3-hydroxyisobutyrate dehydrogenase, mitochondrial (HIBADH); EC 1.1.1.31; in Mitochondrion
27. Isobutyryl-CoA + electron-transfer flavoprotein <=> Reduced electron-transfer flavoprotein + Methacrylyl-CoA; catalysed by Medium-chain specific acyl-CoA dehydrogenase, mitochondrial (ACADM); EC 1.3.8.7; in Mitochondrion
28. Dihydrolipoamide [Mitochondrion] + NAD [Mitochondrion] => Lipoamide [Mitochondrion] + NADH [Mitochondrial Matrix] + Hydrogen Ion [Mitochondrion]; catalysed by Dihydrolipoyl dehydrogenase E3 (DLD) in Mitochondrial Matrix; EC 1.8.1.4
29. Lipoamide => S-(2-Methylpropionyl)-dihydrolipoamide-E; catalysed by 2-oxoisovalerate dehydrogenase subunit beta, mitochondrial (BCKDHB), 2-oxoisovalerate dehydrogenase subunit alpha, mitochondrial (BCKDHA); EC 1.2.4.4; in Mitochondrial Matrix
30. Lipoamide + 2-Methyl-1-hydroxypropyl-ThPP => Thiamine pyrophosphate + S-(2-Methylbutanoyl)-dihydrolipoamide; catalysed by 2-oxoisovalerate dehydrogenase subunit beta, mitochondrial (BCKDHB), 2-oxoisovalerate dehydrogenase subunit alpha, mitochondrial (BCKDHA); EC 1.2.4.4; in Cytosol
31. Coenzyme A + S-(2-Methylbutanoyl)-dihydrolipoamide => 2-Methylbutyryl-CoA + Dihydrolipoamide; catalysed by Lipoamide acyltransferase component of branched-chain alpha-keto acid dehydrogenase complex, mitochondrial (DBT); EC 2.3.1.168; in Mitochondrion
32. 2-Methylbutyryl-CoA + electron-transfer flavoprotein => Tiglyl-CoA + Reduced electron-transfer flavoprotein; catalysed by Short/branched chain specific acyl-CoA dehydrogenase, mitochondrial (ACADSB), Short-chain specific acyl-CoA dehydrogenase, mitochondrial (ACADS); EC 1.3.8.1; in Mitochondrion
33. Water + Tiglyl-CoA => 2-Methyl-3-hydroxybutyryl-CoA; catalysed by Enoyl-CoA hydratase, mitochondrial (ECHS1); EC 4.2.1.17; in Mitochondrion
34. NAD + 2-Methyl-3-hydroxybutyryl-CoA <=> 2-Methylacetoacetyl-CoA + NADH; catalysed by 3-hydroxyacyl-CoA dehydrogenase type-2 (HSD17B10); in Mitochondrion
35. Coenzyme A + 2-Methylacetoacetyl-CoA => Propionyl-CoA + Acetyl-CoA; catalysed by 3-ketoacyl-CoA thiolase, mitochondrial (ACAA2); EC 2.3.1.16; in Mitochondrion
36. 2-Methylbutyryl-CoA + electron-transfer flavoprotein <=> Tiglyl-CoA + Reduced electron-transfer flavoprotein; catalysed by Medium-chain specific acyl-CoA dehydrogenase, mitochondrial (ACADM); EC 1.3.8.7; in Mitochondrion
37. α-Ketoisovaleric acid + Thiamine pyrophosphate => Carbon dioxide + 2-Methyl-1-hydroxypropyl-ThPP; catalysed by 2-oxoisovalerate dehydrogenase (BCKDHA, BCKDHB); EC 1.2.4.4; in Cytosol
38. Ketoleucine + Thiamine pyrophosphate => Carbon dioxide + 3-Methyl-1-hydroxybutyl-ThPP; catalysed by 2-oxoisovalerate dehydrogenase (BCKDHB, BCKDHA); EC 1.2.4.4; in Mitochondrion
39. 3-Methyl-1-hydroxybutyl-ThPP + 2-Methyl-1-hydroxypropyl-ThPP => Thiamine pyrophosphate; catalysed by 2-oxoisovalerate dehydrogenase subunit alpha, mitochondrial (BCKDHA), 2-oxoisovalerate dehydrogenase subunit beta, mitochondrial (BCKDHB); EC 1.2.4.4; in Mitochondrial Matrix
40. 3-Methyl-1-hydroxybutyl-ThPP + Lipoamide => S-(3-Methylbutanoyl)-dihydrolipoamide-E; catalysed by 2-oxoisovalerate dehydrogenase subunit alpha, mitochondrial (BCKDHA), 2-oxoisovalerate dehydrogenase subunit beta, mitochondrial (BCKDHB); EC 1.2.4.4; in Mitochondrial Matrix
41. S-(3-Methylbutanoyl)-dihydrolipoamide-E + Coenzyme A => Isovaleryl-CoA + Dihydrolipoamide; catalysed by Lipoamide acyltransferase component of branched-chain alpha-keto acid dehydrogenase complex, mitochondrial (DBT); EC 2.3.1.168; in Mitochondrion
42. electron-transfer flavoprotein + Isovaleryl-CoA => Reduced electron-transfer flavoprotein + 3-Methylcrotonyl-CoA; catalysed by Isovaleryl-CoA dehydrogenase, mitochondrial (IVD); EC 1.3.8.4; in Mitochondrion
43. electron-transfer flavoprotein + Isovaleryl-CoA <=> Reduced electron-transfer flavoprotein + 3-Methylcrotonyl-CoA; catalysed by Medium-chain specific acyl-CoA dehydrogenase, mitochondrial (ACADM); EC 1.3.8.7; in Mitochondrion

Linked pathways:
Pyrimidine Metabolism (SMP0000046) via (S)-beta-Aminoisobutyric acid; Citric Acid Cycle (SMP0000057) via Acetyl-CoA, Succinyl-CoA; Propanoate Metabolism (SMP0000016) via Propionyl-CoA

Proteins:
3-hydroxyisobutyrate dehydrogenase, mitochondrial (HIBADH, P31937); Enoyl-CoA hydratase, mitochondrial (ECHS1, P30084); Isovaleryl-CoA dehydrogenase, mitochondrial (IVD, P26440); Medium-chain specific acyl-CoA dehydrogenase, mitochondrial (ACADM, P11310); Short-chain specific acyl-CoA dehydrogenase, mitochondrial (ACADS, P16219); Aldehyde oxidase (AOX1, Q06278); 3-hydroxyacyl-CoA dehydrogenase type-2 (HSD17B10, Q99714); Short/branched chain specific acyl-CoA dehydrogenase, mitochondrial (ACADSB, P45954); Methylmalonate-semialdehyde dehydrogenase [acylating], mitochondrial (ALDH6A1, Q02252); Dihydrolipoyl dehydrogenase, mitochondrial (DLD, P09622); Aldehyde dehydrogenase, mitochondrial (ALDH2, P05091); Hydroxymethylglutaryl-CoA lyase, mitochondrial (HMGCL, P35914); Branched-chain-amino-acid aminotransferase, cytosolic (BCAT1, P54687); 2-oxoisovalerate dehydrogenase subunit alpha, mitochondrial (BCKDHA, P12694); 2-oxoisovalerate dehydrogenase subunit beta, mitochondrial (BCKDHB, P21953); 3-ketoacyl-CoA thiolase, mitochondrial (ACAA2, P42765); Hydroxymethylglutaryl-CoA synthase, mitochondrial (HMGCS2, P54868); Acetyl-CoA acetyltransferase, mitochondrial (ACAT1, P24752); Methylcrotonoyl-CoA carboxylase subunit alpha, mitochondrial (MCCC1, Q96RQ3); Methylcrotonoyl-CoA carboxylase beta chain, mitochondrial (MCCC2, Q9HCC0); 4-aminobutyrate aminotransferase, mitochondrial (ABAT, P80404); Propionyl-CoA carboxylase alpha chain, mitochondrial (PCCA, P05165); Propionyl-CoA carboxylase beta chain, mitochondrial (PCCB, P05166); Succinyl-CoA:3-ketoacid coenzyme A transferase 1, mitochondrial (OXCT1, P55809); 3-hydroxyisobutyryl-CoA hydrolase, mitochondrial (HIBCH, Q6NVY1); Isobutyryl-CoA dehydrogenase, mitochondrial (ACAD8, Q9UKU7); Methylglutaconyl-CoA hydratase, mitochondrial (AUH, Q13825); Lipoamide acyltransferase component of branched-chain alpha-keto acid dehydrogenase complex, mitochondrial (DBT, P11182)

Metabolites:
(S)-3-Hydroxyisobutyric acid; (S)-3-Hydroxyisobutyryl-CoA; (S)-Methylmalonic acid semialdehyde; (S)-beta-Aminoisobutyric acid; 2-Methyl-1-hydroxypropyl-ThPP; 2-Methyl-3-hydroxybutyryl-CoA; 2-Methylacetoacetyl-CoA; 2-Methylbutyryl-CoA; 3-Hydroxy-3-methylglutaryl-CoA; 3-Hydroxyisovaleryl-CoA; 3-Methyl-1-hydroxybutyl-ThPP; 3-Methyl-2-oxovaleric acid; 3-Methylcrotonyl-CoA; 3-Methylglutaconyl-CoA; Acetoacetic acid; Acetoacetyl-CoA; Acetyl-CoA; Adenosine diphosphate; Adenosine triphosphate; Carbon dioxide; Coenzyme A; Dihydrolipoamide; Hydrogen Ion; Hydrogen carbonate; Hydrogen peroxide; Isobutyryl-CoA; Isovaleryl-CoA; Ketoleucine; L-Glutamic acid; L-Isoleucine; L-Leucine; L-Valine; Lipoamide; Methacrylyl-CoA; Methylmalonic acid; NAD; NADH; Oxoglutaric acid; Oxygen; Phosphate; Propionyl-CoA; R-Methylmalonyl-CoA; Reduced electron-transfer flavoprotein; S-(2-Methylbutanoyl)-dihydrolipoamide; S-(2-Methylpropionyl)-dihydrolipoamide-E; S-(3-Methylbutanoyl)-dihydrolipoamide-E; S-Methylmalonyl-CoA; Succinic acid; Succinyl-CoA; Thiamine pyrophosphate; Tiglyl-CoA; Water; electron-transfer flavoprotein; α-Ketoisovaleric acid

Summary:
Valine, isoleuciine, and leucine are essential amino acids and are identified as the branched-chain amino acids (BCAAs). The catabolism of all three amino acids starts in muscle and yields NADH and FADH2 which can be utilized for ATP generation. The catabolism of all three of these amino acids uses the same enzymes in the first two steps. The first step in each case is a transamination using a single BCAA aminotransferase, with α-ketoglutarate as the amine acceptor. As a result, three different α-keto acids are produced and are oxidized using a common branched-chain α-keto acid dehydrogenase (BCKD), yielding the three different CoA derivatives. Isovaleryl-CoA is produced from leucine by these two reactions, alpha-methylbutyryl-CoA from isoleucine, and isobutyryl-CoA from valine. These acyl-CoA’s undergo dehydrogenation, catalyzed by three different but related enzymes, and the breakdown pathways then diverge. Leucine is ultimately converted into acetyl-CoA and acetoacetate; isoleucine into acetyl-CoA and succinyl-CoA; and valine into propionyl-CoA (and subsequently succinyl-CoA). Under fasting conditions, substantial amounts of all three amino acids are generated by protein breakdown. In muscle, the final products of leucine, isoleucine, and valine catabolism can be fully oxidized via the citric acid cycle; in the liver, they can be directed toward the synthesis of ketone bodies (acetoacetate and acetyl-CoA) and glucose (succinyl-CoA). Because isoleucine catabolism terminates with the production of acetyl-CoA and propionyl-CoA, it is both glucogenic and ketogenic. Because leucine gives rise to acetyl-CoA and acetoacetyl-CoA, it is classified as strictly ketogenic.

References:
PMID 21104317, PMID 22326532, PMID 2365818, PMID 8651316, PMID 21844576, PMID 1420356, PMID 14702039, PMID 8406489, PMID 3693355, PMID 3278312, PMID 8617516

Pathway: Valine, Leucine, and Isoleucine Degradation (SMP0000032, PW000051)